Pathway: hydrogen sulfide biosynthesis
Organism: Shewanella baltica (strain OS185)

Class: Sulfur metabolism

Sub-pathway: sulfite from sulfate
Step 1 of 3: Sulfate adenylyltransferase subunit 2, gene cysD (Shew185_0928), UniProt A6WJU3, EC 2.7.7.4
  sulfate + ATP + H(+) = adenosine 5'-phosphosulfate + diphosphate [RHEA:18133]
  Function: With CysN forms the ATP sulfurylase (ATPS) that catalyzes the adenylation of sulfate producing adenosine 5'-phosphosulfate (APS) and diphosphate, the first enzymatic step in sulfur assimilation pathway. APS synthesis involves the formation of a high-energy phosphoric-sulfuric acid anhydride bond driven by GTP hydrolysis by CysN coupled to ATP hydrolysis by CysD.
  Evidence for the pathway: by sequence model
Step 2 of 3: Adenylyl-sulfate kinase, gene cysC (Shew185_0931), UniProt A6WJU6, EC 2.7.1.25
  adenosine 5'-phosphosulfate + ATP = 3'-phosphoadenylyl sulfate + ADP + H(+) [RHEA:24152]
  Evidence for the pathway: by sequence model

Sub-pathway: hydrogen sulfide from sulfite (NADPH route)
Step 1 of 1: Sulfite reductase [NADPH] hemoprotein beta-component, gene cysI (Shew185_0920), UniProt A6WJT5, EC 1.8.1.2
  hydrogen sulfide + 3 NADP(+) + 3 H2O = sulfite + 3 NADPH + 4 H(+) [RHEA:13801]
  Cofactors: siroheme, [4Fe-4S] cluster
  Evidence for the pathway: by sequence model
